Dek (MGI:MGI:1926209)
GO-CAM causal activity model. Organism: Mus musculus.

Annotated activities:
- Dek acts causally upstream of or within regulation of double-strand break repair [sequence orthology: GO_REF:0000008]
- Dek acts causally upstream of or within cell quiescence [mutant phenotype: PMID 22358842]
- Dek acts causally upstream of or within regulation of double-strand break repair via nonhomologous end joining [mutant phenotype: PMID 21653549]
Other statements:
- Dek (located in contractile muscle fiber) [direct assay: PMID 22358842]
- Dek (located in nucleus) [sequence orthology: GO_REF:0000008]